Mutations and Deregulation of Ras/Raf/MEK/ERK and PI3K/PTEN/Akt/mTOR Cascades Which Alter Therapy Response
Mutations and Deregulation of Ras/Raf/MEK/ERK and PI3K/PTEN/Akt/mTOR Cascades Which Alter Therapy Response. James A. McCubrey, et al. Oncotarget. 2012 Sep;3(9):954-987. PMC3660063, Figure 3

ERK and Akt can phosphorylate many targets which serve to regulate cell proliferation. In Panel A, some of the effects of ERK and Akt on the translation of highly structured mRNAs are indicated. Kinases are indicated in green ovals or rectangles (mTORC1 and mTORC2 complexes). TSC1 and TSC2 are indicated in black squares. Rheb is indicated in a dark blue oval. mTOR interacting proteins which positively regulate mTOR activity are indicated in yellow ovals. mTOR interactiving proteins which negatively regulate mTOR activity are indicated in black ovals. mRNA initiation factors and proteins associated with the ribosome are indicated in purple ovals. In Panel B, some of the effects on the regulation of gene expression by ERK and Akt phosphorylation are indicated. Transcription factors activated by either ERK or Akt phosphorylation are indicated in yellow diamonds. The Foxo transcription factor that is inactivated by Akt phosphorylation is indicated by a black diamond. Beta-catenin is indicated in an orange rectangle. In Panel C, some of the effects of ERK and Akt phosphorylation on apoptotic regulatory molecules are indicated. Molecules such as Mcl-1 which are anti-apoptotic and phosphorylated by ERK and Akt are indicated by blue ovals, other anti-apoptotic molecule are also indicated by blue ovals. Pro-apoptotic molecules are indicated by black ovals. Red arrows indicate activating events in pathways. Black arrows indicate inactivating events in pathway. Activating phosphorylation events are depicted in red circles with Ps with a black outlined circle. Inactivating phosphorylation events are depicted in black circles with Ps with a red outlined circle.

Candidate Homo sapiens genes, from OCR of the figure and alias matching: TSC2, TSC1, RHEB, DEPTOR, MTOR, EIF4E, EIF4B, BAD, CTNNB1, BAX
